Air Pollutants (part 27 of 72)
Homo sapiens, Comparative Toxicogenomics Database, MeSH D000393

- [Air Pollutants results in increased abundance of Particulate Matter] which results in decreased expression of HMOX1 protein (PMID 37263574)
- [Air Pollutants results in increased abundance of Particulate Matter] which results in increased expression of HMOX1 mRNA (PMID 26419736, 28649040, 30278417)
- [Air Pollutants results in increased abundance of Particulate Matter] which results in increased expression of HMOX1 protein (PMID 30758914)
- Glutathione inhibits the reaction [Air Pollutants results in increased expression of HMOX1 protein] (PMID 23649983)
- Thioctic Acid promotes the reaction [[Air Pollutants results in increased abundance of Particulate Matter] which results in increased expression of HMOX1 mRNA] (PMID 30758914)
- Thioctic Acid promotes the reaction [[Air Pollutants results in increased abundance of Particulate Matter] which results in increased expression of HMOX1 protein] (PMID 30758914)
- [Vitamin B 6 co-treated with Vitamin B 12 co-treated with Folic Acid] inhibits the reaction [[Air Pollutants results in increased abundance of Particulate Matter] which results in decreased expression of HMOX1 protein] (PMID 37263574)
- [Air Pollutants results in increased abundance of Particulate Matter] which results in decreased expression of HMSD mRNA (PMID 38156290)
- [Air Pollutants results in increased abundance of Particulate Matter] which results in increased expression of HMX1 mRNA (PMID 37586242)
- [Smoke results in increased abundance of Air Pollutants] which results in decreased expression of HNMT mRNA (PMID 38245732)
- [Air Pollutants results in increased abundance of Particulate Matter] which results in decreased expression of HNRNPA0 mRNA (PMID 37586242)
- [Smoke results in increased abundance of Air Pollutants] which results in decreased expression of HNRNPA0 mRNA (PMID 38245732)
- [Air Pollutants results in increased abundance of [Acrolein co-treated with methacrylaldehyde co-treated with alpha-pinene co-treated with Ozone]] which results in increased oxidation of HNRNPA1 mRNA (PMID 32699268)
- [Air Pollutants results in increased abundance of [Acrolein co-treated with methacrylaldehyde co-treated with alpha-pinene co-treated with Ozone]] which results in decreased expression of and results in increased oxidation of HNRNPAB mRNA (PMID 32699268)
- [Air Pollutants results in increased abundance of [Acrolein co-treated with methacrylaldehyde co-treated with alpha-pinene co-treated with Ozone]] which results in increased expression of and results in increased oxidation of HNRNPC mRNA (PMID 32699268)
- [Air Pollutants results in increased abundance of [Acrolein co-treated with methacrylaldehyde co-treated with alpha-pinene co-treated with Ozone]] which results in increased expression of HNRNPDL mRNA (PMID 32699268)
- [Air Pollutants results in increased abundance of [Acrolein co-treated with methacrylaldehyde co-treated with alpha-pinene co-treated with Ozone]] which results in decreased expression of and results in increased oxidation of HNRNPH1 mRNA (PMID 32699268)
- [Air Pollutants results in increased abundance of Particulate Matter] which results in increased expression of HNRNPH1 mRNA (PMID 37586242)
- [Air Pollutants results in increased abundance of [Acrolein co-treated with methacrylaldehyde co-treated with alpha-pinene co-treated with Ozone]] which results in decreased expression of HNRNPL mRNA (PMID 32699268)
- [Air Pollutants results in increased abundance of Ozone] which affects the expression of HNRNPR mRNA (PMID 35430440)
- [Air Pollutants results in increased abundance of [Acrolein co-treated with methacrylaldehyde co-treated with alpha-pinene co-treated with Ozone]] which results in decreased expression of HNRNPU mRNA (PMID 32699268)
- [Air Pollutants results in increased abundance of [Acrolein co-treated with methacrylaldehyde co-treated with alpha-pinene co-treated with Ozone]] which results in increased oxidation of HNRNPUL1 mRNA (PMID 32699268)
- [Smoke results in increased abundance of Air Pollutants] which results in increased expression of HOATZ mRNA (PMID 38245732)
- [Air Pollutants results in increased abundance of Particulate Matter] which results in decreased expression of HOGA1 mRNA (PMID 38156290)
- [Air Pollutants results in increased abundance of Ozone] which affects the expression of HOMER3 mRNA (PMID 35430440)
- [Air Pollutants results in increased abundance of Particulate Matter] which affects the methylation of HOOK2 gene (PMID 35835166)
- [[Vehicle Emissions results in increased abundance of Air Pollutants] which results in increased abundance of Nitrogen Dioxide] which affects the methylation of HOXA11 gene (PMID 38573328)
- [[Vehicle Emissions results in increased abundance of Air Pollutants] which results in increased abundance of Nitrogen Dioxide] which affects the methylation of HOXA11-AS gene (PMID 38573328)
- [Air Pollutants results in increased abundance of Particulate Matter] which results in decreased expression of HOXA13 mRNA (PMID 38200189)
- [[Vehicle Emissions results in increased abundance of Air Pollutants] which results in increased abundance of Nitrogen Dioxide] which affects the methylation of HOXA4 gene (PMID 38573328)
- [[Vehicle Emissions results in increased abundance of Air Pollutants] which results in increased abundance of Nitrogen Dioxide] which affects the methylation of HOXA5 gene (PMID 38573328)
- [Air Pollutants results in increased abundance of Particulate Matter] which results in increased expression of HOXA6 mRNA (PMID 37586242)
- [[Vehicle Emissions results in increased abundance of Air Pollutants] which results in increased abundance of Nitrogen Dioxide] which affects the methylation of HOXA6 gene (PMID 38573328)
- [[Coal results in increased abundance of Smoke] which results in increased abundance of Air Pollutants] which results in increased expression of HOXA9 mRNA (PMID 26468118)
- [Air Pollutants results in increased abundance of Particulate Matter] which results in increased expression of HOXB1 mRNA (PMID 37586242)
- [Air Pollutants results in increased abundance of Particulate Matter] which results in increased expression of HOXB2 mRNA (PMID 38156290)
- [Air Pollutants results in increased abundance of Particulate Matter] which results in decreased expression of HOXB4 mRNA (PMID 38156290)
- [[Vehicle Emissions results in increased abundance of Air Pollutants] which results in increased abundance of Nitrogen Dioxide] which affects the methylation of HOXB6 gene (PMID 38573328)
- [Air Pollutants results in increased abundance of Particulate Matter] which results in decreased expression of HOXB7 mRNA (PMID 37586242)
- [Air Pollutants results in increased abundance of Particulate Matter] which results in increased expression of HOXB-AS1 mRNA (PMID 38156290)
- [Air Pollutants results in increased abundance of Particulate Matter] which results in increased expression of HOXC8 mRNA (PMID 37586242)
- [Air Pollutants results in increased abundance of Particulate Matter] which results in increased expression of HOXD12 mRNA (PMID 37586242)
- [Air Pollutants results in increased abundance of Particulate Matter] which results in increased expression of HPCAL1 mRNA (PMID 37586242)
- [Air Pollutants results in increased abundance of Ozone] which affects the expression of HPF1 mRNA (PMID 35430440)
- [Air Pollutants results in increased abundance of Particulate Matter] which results in decreased expression of HPRT1 mRNA (PMID 37586242)
- [Air Pollutants results in increased abundance of Ozone] which affects the expression of HPS1 mRNA (PMID 35430440)
- [Air Pollutants results in increased abundance of Particulate Matter] which results in decreased expression of HPS5 mRNA (PMID 37586242)
- [Air Pollutants results in increased abundance of [Acrolein co-treated with methacrylaldehyde co-treated with alpha-pinene co-treated with Ozone]] which results in decreased expression of and results in increased oxidation of HPSE mRNA (PMID 32699268)
- [Air Pollutants results in increased abundance of Particulate Matter analog] which results in decreased expression of HR mRNA (PMID 38156290)
- [Air Pollutants results in increased abundance of Particulate Matter] which results in decreased expression of HR mRNA (PMID 38156290)
- [Air Pollutants results in increased abundance of [Acrolein co-treated with methacrylaldehyde co-treated with alpha-pinene co-treated with Ozone]] which results in increased oxidation of HRAS mRNA (PMID 32699268)
- [Air Pollutants results in increased abundance of Particulate Matter] which results in decreased expression of HRCT1 mRNA (PMID 37586242, 38156290)
- [Air Pollutants results in increased abundance of Particulate Matter] which results in decreased expression of HRH1 mRNA (PMID 37586242)
- [Air Pollutants results in increased abundance of Ozone] which affects the expression of HRH4 mRNA (PMID 35430440)
- [Smoke results in increased abundance of Air Pollutants] which results in increased expression of HS3ST1 mRNA (PMID 38245732)
- [Air Pollutants results in increased abundance of Particulate Matter] which results in decreased expression of HS3ST3A1 mRNA (PMID 37586242)
- [Smoke results in increased abundance of Air Pollutants] which results in increased expression of HS3ST6 mRNA (PMID 38245732)
- [Smoke results in increased abundance of Air Pollutants] which results in decreased expression of HS6ST1 mRNA (PMID 38245732)
- [Air Pollutants results in increased abundance of Particulate Matter] which results in decreased expression of HSCB mRNA (PMID 37586242)
- [Air Pollutants results in increased abundance of Ozone] which results in increased expression of HSD11B1 mRNA (PMID 26035830)
- [Air Pollutants results in increased abundance of Particulate Matter analog] which results in decreased expression of HSD11B1L mRNA (PMID 38156290)
- [Air Pollutants results in increased abundance of Particulate Matter] which results in decreased expression of HSD11B1L mRNA (PMID 38156290)
- [Air Pollutants results in increased abundance of Particulate Matter] which results in increased expression of HSD17B10 mRNA (PMID 34015297)
- [Air Pollutants results in increased abundance of Ozone] which affects the expression of HSD17B11 mRNA (PMID 35430440)
- [Air Pollutants results in increased abundance of Particulate Matter] which results in decreased expression of HSD17B11 mRNA (PMID 37586242)
- [Air Pollutants results in increased abundance of Particulate Matter analog] which results in increased expression of HSD17B2 mRNA (PMID 38156290)
- [Air Pollutants results in increased abundance of Particulate Matter] which results in increased expression of HSD17B2 mRNA (PMID 38156290)
- [Air Pollutants results in increased abundance of [Acrolein co-treated with methacrylaldehyde co-treated with alpha-pinene co-treated with Ozone]] which results in increased expression of and results in increased oxidation of HSD17B4 mRNA (PMID 32699268)
- [Air Pollutants results in increased abundance of Ozone] which affects the expression of HSD17B4 mRNA (PMID 35430440)
- [Air Pollutants results in increased abundance of Particulate Matter analog] which results in decreased expression of HSD3B7 mRNA (PMID 38156290)
- [Air Pollutants results in increased abundance of Particulate Matter] which results in decreased expression of HSD3B7 mRNA (PMID 38156290, 38200189)
- [Air Pollutants results in increased abundance of [Acrolein co-treated with methacrylaldehyde co-treated with alpha-pinene co-treated with Ozone]] which results in increased oxidation of HSF1 mRNA (PMID 32699268)
- [Air Pollutants results in increased abundance of Particulate Matter] which results in increased expression of HSF1 mRNA (PMID 37586242)
- [Smoke results in increased abundance of Air Pollutants] which results in increased expression of HSF1 mRNA (PMID 38245732)
- [Air Pollutants results in increased abundance of Particulate Matter] which results in increased expression of HSH2D mRNA (PMID 37586242)
- [Air Pollutants results in increased abundance of [Acrolein co-treated with methacrylaldehyde co-treated with alpha-pinene co-treated with Ozone]] which results in increased expression of HSP90AA1 mRNA (PMID 32699268)
- [Air Pollutants results in increased abundance of Nitrogen Dioxide] which affects the methylation of HSP90AA1 gene (PMID 29935799)
- [Air Pollutants results in increased abundance of Particulate Matter] which results in decreased expression of HSP90AA1 mRNA (PMID 37586242)
- [Air Pollutants results in increased abundance of Particulate Matter analog] which results in increased expression of HSPA13 mRNA (PMID 38156290)
- [Air Pollutants results in increased abundance of Particulate Matter] which results in decreased expression of HSPA13 mRNA (PMID 37586242)
- [Air Pollutants results in increased abundance of Particulate Matter] which results in increased expression of HSPA13 mRNA (PMID 38156290)
- [Smoke results in increased abundance of Air Pollutants] which results in decreased expression of HSPA13 mRNA (PMID 38245732)
- [Air Pollutants results in increased abundance of Particulate Matter analog] which results in decreased expression of HSPA1A mRNA (PMID 38156290)
- [Air Pollutants results in increased abundance of [Acrolein co-treated with methacrylaldehyde co-treated with alpha-pinene co-treated with Ozone]] which results in increased expression of HSPA1B mRNA (PMID 32699268)
- [Air Pollutants results in increased abundance of Particulate Matter analog] which results in decreased expression of HSPA1B mRNA (PMID 38156290)
- [Air Pollutants results in increased abundance of Particulate Matter analog] which results in decreased expression of HSPA2 mRNA (PMID 38156290)
- [Air Pollutants results in increased abundance of Particulate Matter] which results in decreased expression of HSPA2 mRNA (PMID 37586242, 38156290)
- [Air Pollutants results in increased abundance of Particulate Matter] which results in decreased expression of HSPA4L mRNA (PMID 37586242)
- [Air Pollutants results in increased abundance of Carbon] which results in increased expression of HSPA5 mRNA (PMID 31268311)
- [Air Pollutants results in increased abundance of [Particulate Matter co-treated with Carbon co-treated with Sulfur Dioxide co-treated with Nitrogen Oxides]] which results in increased expression of HSPA5 mRNA (PMID 31268311)
- [Air Pollutants results in increased abundance of [Particulate Matter co-treated with Nitrogen Dioxide]] which results in increased expression of HSPA5 mRNA (PMID 35091019)
- [Air Pollutants results in increased abundance of Particulate Matter] which results in decreased expression of HSPA5 mRNA (PMID 37586242)
- [Air Pollutants results in increased abundance of Particulate Matter] which results in increased expression of HSPA5 mRNA (PMID 24287918, 38156290)
- [Air Pollutants results in increased abundance of Particulate Matter] which results in increased expression of HSPA5 protein (PMID 37263574)
- [Smoke results in increased abundance of Air Pollutants] which results in increased expression of HSPA5 mRNA (PMID 38245732)
- [Vitamin B 6 co-treated with Vitamin B 12 co-treated with Folic Acid] inhibits the reaction [[Air Pollutants results in increased abundance of Particulate Matter] which results in increased expression of HSPA5 protein] (PMID 37263574)
- [Air Pollutants results in increased abundance of Particulate Matter] which results in decreased expression of HSPA7 mRNA (PMID 38200189)
- [Air Pollutants results in increased abundance of [Acrolein co-treated with methacrylaldehyde co-treated with alpha-pinene co-treated with Ozone]] which results in increased expression of HSPA8 mRNA (PMID 32699268)
- [Air Pollutants results in increased abundance of Particulate Matter] which results in increased expression of HSPA8 mRNA (PMID 32248990)
- [Air Pollutants results in increased abundance of [Acrolein co-treated with methacrylaldehyde co-treated with alpha-pinene co-treated with Ozone]] which results in increased expression of HSPA9 mRNA (PMID 32699268)
- [Air Pollutants results in increased abundance of Particulate Matter analog] which results in increased expression of HSPA9 mRNA (PMID 38156290)
- [Air Pollutants results in increased abundance of Particulate Matter] which results in increased expression of HSPA9 mRNA (PMID 38156290)
- [Air Pollutants results in increased abundance of Particulate Matter analog] which results in decreased expression of HSPB1 mRNA (PMID 38156290)
- [Air Pollutants results in increased abundance of Particulate Matter] which results in decreased expression of HSPB1 mRNA (PMID 38156290)
- [Air Pollutants results in increased abundance of Particulate Matter] which results in increased expression of HSPB1 mRNA (PMID 37586242)
- [Smoke results in increased abundance of Air Pollutants] which results in increased expression of HSPB1 mRNA (PMID 38245732)
- [Air Pollutants results in increased abundance of Ozone] which affects the expression of HSPB11 mRNA (PMID 35430440)
- [Air Pollutants results in increased abundance of Particulate Matter] which results in decreased expression of HSPB11 mRNA (PMID 37586242)
- [Air Pollutants results in increased abundance of Particulate Matter] which results in increased expression of HSPB6 mRNA (PMID 37586242, 38156290)
- [Air Pollutants results in increased abundance of Ozone] which affects the expression of HSPBAP1 mRNA (PMID 35430440)
- [Air Pollutants results in increased abundance of [Acrolein co-treated with methacrylaldehyde co-treated with alpha-pinene co-treated with Ozone]] which results in increased oxidation of HSPBP1 mRNA (PMID 32699268)
- [Smoke results in increased abundance of Air Pollutants] which results in increased expression of HSPBP1 mRNA (PMID 38245732)
- [Air Pollutants results in increased abundance of Benzo(a)pyrene] which results in decreased expression of HSPD1 protein (PMID 36982514)
- [Air Pollutants results in increased abundance of Ozone] which affects the expression of HSPD1 mRNA (PMID 35430440)
- [Air Pollutants results in increased abundance of Particulate Matter] which results in decreased expression of HSPE1 mRNA (PMID 37586242, 38156290)
- [Air Pollutants results in increased abundance of [Acrolein co-treated with methacrylaldehyde co-treated with alpha-pinene co-treated with Ozone]] which results in increased expression of HSPE1-MOB4 mRNA (PMID 32699268)
- [Air Pollutants results in increased abundance of Particulate Matter analog] which results in decreased expression of HSPG2 mRNA (PMID 38156290)
- [Air Pollutants results in increased abundance of Particulate Matter] which results in decreased expression of HSPG2 mRNA (PMID 38156290)
- [Air Pollutants results in increased abundance of Particulate Matter] which results in increased expression of HSPG2 mRNA (PMID 37586242)
- [Smoke results in increased abundance of Air Pollutants] which results in decreased expression of HSPG2 mRNA (PMID 38245732)
- [Air Pollutants results in increased abundance of Particulate Matter] which results in decreased expression of HSPH1 mRNA (PMID 37586242)
- [Smoke results in increased abundance of Air Pollutants] which results in increased expression of HSPH1 mRNA (PMID 38245732)
- [Air Pollutants results in increased abundance of Particulate Matter] which results in decreased expression of HTATIP2 mRNA (PMID 37586242)
- [Air Pollutants results in increased abundance of Particulate Matter] which results in increased expression of HTATIP2 mRNA (PMID 38156290)
- [Air Pollutants results in increased abundance of Particulate Matter analog] which results in increased expression of HTR1D mRNA (PMID 38156290)
- [Air Pollutants results in increased abundance of Particulate Matter analog] which results in decreased expression of HTRA1 mRNA (PMID 38156290)
- [Air Pollutants results in increased abundance of Particulate Matter] which results in decreased expression of HTRA1 mRNA (PMID 38156290)
- [Air Pollutants results in increased abundance of [Acrolein co-treated with methacrylaldehyde co-treated with alpha-pinene co-treated with Ozone]] which results in increased expression of HTRA2 mRNA (PMID 32699268)
- [Air Pollutants results in increased abundance of Particulate Matter] which results in decreased expression of HTRA2 mRNA (PMID 37586242)
- [Air Pollutants results in increased abundance of Particulate Matter analog] which results in increased expression of HTRA3 mRNA (PMID 38156290)
- [Air Pollutants results in increased abundance of Particulate Matter] which results in increased expression of HTRA3 mRNA (PMID 38156290)
- [Air Pollutants results in increased abundance of Ozone] which affects the expression of HTRA4 mRNA (PMID 35430440)
- [Air Pollutants results in increased abundance of Ozone] which affects the expression of HUS1 mRNA (PMID 35430440)
- [Air Pollutants results in increased abundance of [Acrolein co-treated with methacrylaldehyde co-treated with alpha-pinene co-treated with Ozone]] which results in decreased expression of HUWE1 mRNA (PMID 32699268)
- [Air Pollutants results in increased abundance of Particulate Matter] which results in increased expression of HYAL1 mRNA (PMID 37586242)
- [Air Pollutants results in increased abundance of Particulate Matter] which results in decreased expression of HYAL2 mRNA (PMID 38156290)
- [Smoke results in increased abundance of Air Pollutants] which results in increased expression of HYDIN mRNA (PMID 38245732)
- [Smoke results in increased abundance of Air Pollutants] which results in increased expression of HYI mRNA (PMID 38245732)
- [Air Pollutants results in increased abundance of Particulate Matter] which results in decreased expression of HYLS1 mRNA (PMID 37586242)
- [Smoke results in increased abundance of Air Pollutants] which results in increased expression of HYLS1 mRNA (PMID 38245732)
- [Air Pollutants results in increased abundance of [Acrolein co-treated with methacrylaldehyde co-treated with alpha-pinene co-treated with Ozone]] which results in increased oxidation of HYOU1 mRNA (PMID 32699268)
- [Air Pollutants results in increased abundance of Particulate Matter] which results in increased expression of HYOU1 mRNA (PMID 38156290)
- [Air Pollutants results in increased abundance of Particulate Matter] which results in decreased expression of HYOU1-AS1 mRNA (PMID 38156290)
- [Air Pollutants results in increased abundance of [Acrolein co-treated with methacrylaldehyde co-treated with alpha-pinene co-treated with Ozone]] which results in increased expression of IAH1 mRNA (PMID 32699268)
- [Air Pollutants results in increased abundance of Particulate Matter] which results in decreased expression of IAH1 mRNA (PMID 37586242)
- [[Coal results in increased abundance of Smoke] which results in increased abundance of Air Pollutants] which results in decreased expression of IAH1 mRNA (PMID 26468118)
- [Air Pollutants results in increased abundance of Particulate Matter analog] which results in increased expression of IARS1 mRNA (PMID 38156290)
- [Air Pollutants results in increased abundance of Particulate Matter] which results in increased expression of IARS1 mRNA (PMID 38156290)
- [[Coal results in increased abundance of Smoke] which results in increased abundance of Air Pollutants] which results in decreased expression of IBTK mRNA (PMID 26468118)
- [Air Pollutants results in increased abundance of Particulate Matter analog] which results in increased expression of ICA1 mRNA (PMID 38156290)
- [Air Pollutants results in increased abundance of Particulate Matter] which results in increased expression of ICA1 mRNA (PMID 38156290)
- [Air Pollutants results in increased abundance of Particulate Matter analog] which results in increased expression of ICA1L mRNA (PMID 38156290)
- [Air Pollutants results in increased abundance of Particulate Matter] which results in increased expression of ICA1L mRNA (PMID 38156290)
- [Air Pollutants results in increased abundance of Ozone] which results in decreased methylation of ICAM1 promoter (PMID 24385016)
- [[Air Pollutants results in increased abundance of Ozone] which results in decreased methylation of ICAM1 promoter] which affects the expression of ICAM1 protein (PMID 24385016, 24385016)
- [Air Pollutants results in increased abundance of Ozone] which results in increased expression of ICAM1 mRNA (PMID 22196529)
- [Air Pollutants results in increased abundance of Particulate Matter analog] which results in increased expression of ICAM1 mRNA (PMID 38156290)
- [Air Pollutants results in increased abundance of Particulate Matter] which results in decreased methylation of ICAM1 promoter (PMID 24385016, 27219535)
- [Air Pollutants results in increased abundance of Particulate Matter] which results in increased expression of ICAM1 mRNA (PMID 37586242, 38729454)
- [Air Pollutants results in increased abundance of Sulfates] which results in decreased methylation of ICAM1 promoter (PMID 24385016)
- [[Air Pollutants results in increased abundance of Sulfates] which results in decreased methylation of ICAM1 promoter] which affects the expression of ICAM1 protein (PMID 24385016, 24385016)
- [Smoke results in increased abundance of Air Pollutants] which results in decreased expression of ICAM1 mRNA (PMID 38245732)
- [Air Pollutants results in increased abundance of Ozone] which affects the expression of ICAM2 mRNA (PMID 35430440)
- [Air Pollutants results in increased abundance of Particulate Matter] which results in decreased expression of ICAM3 mRNA (PMID 38156290)
- [Air Pollutants results in increased abundance of Particulate Matter] which results in increased expression of ICAM5 mRNA (PMID 37586242)
- [Air Pollutants results in increased abundance of Particulate Matter] which results in decreased expression of ICE1 mRNA (PMID 37586242)
- [Air Pollutants results in increased abundance of Ozone] which affects the expression of ICE2 mRNA (PMID 35430440)
- [Air Pollutants results in increased abundance of Ozone] which affects the expression of ICMT mRNA (PMID 35430440)
- [Air Pollutants results in increased abundance of Particulate Matter analog] which results in decreased expression of ID1 mRNA (PMID 38156290)
- [Air Pollutants results in increased abundance of Particulate Matter] which results in decreased expression of ID1 mRNA (PMID 38156290)
- [Smoke results in increased abundance of Air Pollutants] which results in decreased expression of ID1 mRNA (PMID 38245732)
- [Air Pollutants results in increased abundance of Particulate Matter] which results in decreased expression of ID2 mRNA (PMID 37586242, 38156290)
- [Air Pollutants results in increased abundance of Particulate Matter analog] which results in decreased expression of ID3 mRNA (PMID 38156290)
- [Air Pollutants results in increased abundance of Particulate Matter] which results in decreased expression of ID3 mRNA (PMID 37586242, 38156290)
- [Smoke results in increased abundance of Air Pollutants] which results in decreased expression of ID3 mRNA (PMID 38245732)
- [Smoke results in increased abundance of Air Pollutants] which results in decreased expression of ID4 mRNA (PMID 38245732)
- [Air Pollutants results in increased abundance of Ozone] which affects the expression of IDH1 mRNA (PMID 35430440)
- [Air Pollutants results in increased abundance of Ozone] which affects the expression of IDH2 mRNA (PMID 35430440)
- [Smoke results in increased abundance of Air Pollutants] which results in increased expression of IDH2 mRNA (PMID 38245732)
- [Air Pollutants results in increased abundance of Ozone] which affects the expression of IDH3A mRNA (PMID 35430440)
- [Smoke results in increased abundance of Air Pollutants] which results in decreased expression of IDI2 mRNA (PMID 38245732)
- [Air Pollutants results in increased abundance of Ozone] which affects the expression of IDNK mRNA (PMID 35430440)
- [Air Pollutants results in increased abundance of Particulate Matter analog] which results in increased expression of IDNK mRNA (PMID 38156290)
- [Air Pollutants results in increased abundance of Particulate Matter] which results in increased expression of IDNK mRNA (PMID 38156290)
- [Air Pollutants results in increased abundance of Ozone] which affects the expression of IDO1 mRNA (PMID 35430440)
- [Air Pollutants results in increased abundance of Particulate Matter] which results in increased expression of IDUA mRNA (PMID 37586242)
- [Air Pollutants results in increased abundance of [Acrolein co-treated with methacrylaldehyde co-treated with alpha-pinene co-treated with Ozone]] which results in increased oxidation of IER2 mRNA (PMID 32699268)
- [Air Pollutants results in increased abundance of Ozone] which affects the expression of IER2 mRNA (PMID 35430440)
- [Air Pollutants results in increased abundance of Particulate Matter] which results in increased expression of IER2 mRNA (PMID 38156290)
- [Smoke results in increased abundance of Air Pollutants] which results in increased expression of IER2 mRNA (PMID 38245732)
- [Air Pollutants results in increased abundance of [Acrolein co-treated with methacrylaldehyde co-treated with alpha-pinene co-treated with Ozone]] which results in decreased expression of IER3 mRNA (PMID 32699268)
- [Air Pollutants results in increased abundance of Particulate Matter analog] which results in increased expression of IER3 mRNA (PMID 38156290)
- [Air Pollutants results in increased abundance of Particulate Matter] which results in decreased expression of IER3 mRNA (PMID 37586242)
- [Air Pollutants results in increased abundance of Particulate Matter] which results in increased expression of IER3 mRNA (PMID 38156290)
- [Air Pollutants results in increased abundance of Particulate Matter] which results in decreased expression of IER3IP1 mRNA (PMID 37586242)
- [Smoke results in increased abundance of Air Pollutants] which results in decreased expression of IER3IP1 mRNA (PMID 38245732)
